A compound

[Properties]
  Formula: C20H25FO3
  Exact mass: 332.1788
  Mol weight: 332.41

Name of this compound: 9-Fluoro-11beta-hydroxy-16beta-methylandrosta-1,4-diene-3,17-dione
KEGG compound C14885

[Cross-references]
  CAS: 3109-01-1
  PubChem: 17395883
  ChEBI: 79412
  J-GLOBAL: J1.619.051I
